A compound

Properties
- Formula: C16H23N5O6
- Exact mass: 381.1648
- Mol weight: 381.38

Reactions
- UDP-glucose + Zeatin <=> UDP + this compound (R02118, EC 2.4.1.203)

Pathways
- Zeatin biosynthesis (map00908)
- Biosynthesis of secondary metabolites (map01110)

The compound described above: O-beta-D-Glucosylzeatin
KEGG compound C03423
Also called: O-beta-D-Glucosyl-trans-zeatin; trans-Zeatin-O-glucoside

Cross-references
- PubChem: 6250
- ChEBI: 38266
- NIKKAJI: J510.863B
